Lipoprotein biosynthesis (signal peptide cleavage) in Staphylococcus aureus

Class: Protein modification

Member: Lipoprotein signal peptidase, gene lspA, UniProt P31024, EC 3.4.23.36
  Release of signal peptides from bacterial membrane prolipoproteins. Hydrolyzes -Xaa-Yaa-Zaa-|-(S,diacylglyceryl)Cys-, in which Xaa is hydrophobic (preferably Leu), and Yaa (Ala or Ser) and Zaa (Gly or Ala) have small, neutral side chains.
  Location: Cell membrane; Multi-pass membrane protein
  Evidence for the pathway: by sequence model
